L-valine biosynthesis in Rubrobacter xylanophilus (strain DSM 9941 / JCM 11954 / NBRC 16129 / PRD-1)

Class: Amino-acid biosynthesis

Sub-pathway: L-valine from pyruvate
Step 2 of 4: Ketol-acid reductoisomerase (NADP(+)), gene ilvC (Rxyl_3127), UniProt Q1ARE4, EC 1.1.1.86
  (2R)-2,3-dihydroxy-3-methylbutanoate + NADP(+) = (2S)-2-acetolactate + NADPH + H(+) [RHEA:22068]
  (2R,3R)-2,3-dihydroxy-3-methylpentanoate + NADP(+) = (S)-2-ethyl-2-hydroxy-3-oxobutanoate + NADPH + H(+) [RHEA:13493]
  Cofactors: Mg(2+)
  Evidence for the pathway: by sequence model
